Model for the Priming Mechanisms behind BABA-IR against Different Biotic and Abiotic Stresses.Infection by P
Dissecting the β-Aminobutyric Acid–Induced Priming Phenomenon in Arabidopsis. Jurriaan Ton, et al. Plant Cell. 2005 Mar;17(3):987-999. PMC1069713, F8

Model for the Priming Mechanisms behind BABA-IR against Different Biotic and Abiotic Stresses.Infection by P. syringae and H. parasitica leads to activation of the SA-dependent defense pathway. Treatment with BABA primes for SA-dependent defenses, resulting in augmented expression of SA-dependent resistance during infection by P. syringae or H. parasitica. The expression of this BABA-IR is marked by enhanced expression of the PR-1 gene and enhanced formation of trailing necrosis upon infection by P. syringae and H. parasitica, respectively. Infection by H. parasitica also activates a defense pathway that leads to callose deposition. Treatment with BABA generates a PtdIns- and ABA-dependent priming for this defense response, leading to augmented deposition of callose and enhanced resistance against H. parasitica. Salt stress activates an ABA-dependent defense response. Treatment with BABA triggers a PtdIns-dependent priming for ABA-dependent defenses, causing augmented expression of ABA-dependent defenses upon exposure to salt stress. This BABA-induced tolerance to salt is marked by enhanced expression of the ABA-inducible genes RAB18 and RD29A.

Automatic matches of the figure's words to Homo sapiens gene names (unchecked): RAB18
